Serine/threonine-protein phosphatase 2A catalytic subunit alpha isoform (gene PPP2CA, UniProt P67774, BMDBP00642)

Organism: Bos taurus
Type: enzyme
EC: 3.1.3.16
General function: Signal transduction mechanisms
Specific function: PP2A is the major phosphatase for microtubule-associated proteins (MAPs). PP2A can modulate the activity of phosphorylase B kinase casein kinase 2, mitogen-stimulated S6 kinase, and MAP-2 kinase. Cooperates with SGO2 to protect centromeric cohesin from separase-mediated cleavage in oocytes specifically during meiosis I. Activates RAF1 by dephosphorylating it at 'Ser-259' (By similarity).

Associated metabolites:
Iron; Manganese